Myo-inositol degradation into acetyl-CoA in Bacillus thuringiensis subsp. konkukian (strain 97-27)

Class: Polyol metabolism

Sub-pathway: acetyl-CoA from myo-inositol
Step 2 of 7: Inosose dehydratase, gene iolE (BT9727_2299), UniProt Q6HIK1, EC 4.2.1.44
  scyllo-inosose = 3D-3,5/4-trihydroxycyclohexane-1,2-dione + H2O [RHEA:14065]
  Cofactors: glutathione, Co(2+), Mn(2+)
  Function: Catalyzes the dehydration of inosose (2-keto-myo-inositol, 2KMI or 2,4,6/3,5-pentahydroxycyclohexanone) to 3D-(3,5/4)-trihydroxycyclohexane-1,2-dione (D-2,3-diketo-4-deoxy-epi-inositol).
  Evidence for the pathway: by sequence model
Step 3 of 7: 3D-(3,5/4)-trihydroxycyclohexane-1,2-dione hydrolase, gene iolD (BT9727_2298), UniProt Q6HIK2, EC 3.7.1.22
  3D-3,5/4-trihydroxycyclohexane-1,2-dione + H2O = 5-deoxy-D-glucuronate + H(+) [RHEA:25836]
  Cofactors: Mg(2+), thiamine diphosphate
  Function: Involved in the cleavage of the C1-C2 bond of 3D-(3,5/4)-trihydroxycyclohexane-1,2-dione (THcHDO) to yield 5-deoxy-glucuronate (5DG).
  Evidence for the pathway: by sequence model
Step 5 of 7: 5-dehydro-2-deoxygluconokinase, gene iolC (BT9727_2296), UniProt Q6HIK4, EC 2.7.1.92
  5-dehydro-2-deoxy-D-gluconate + ATP = 6-phospho-5-dehydro-2-deoxy-D-gluconate + ADP + H(+) [RHEA:13497]
  Evidence for the pathway: by sequence model
Step 7 of 7: Malonate-semialdehyde dehydrogenase 1, gene iolA1 (BT9727_2130), UniProt Q6HJ19, EC 1.2.1.27
  3-oxopropanoate + NAD(+) + CoA + H2O => hydrogencarbonate + acetyl-CoA + NADH + H(+) [RHEA:76615]
  2-methyl-3-oxopropanoate + NAD(+) + CoA + H2O => propanoyl-CoA + hydrogencarbonate + NADH + H(+) [RHEA:20804]
  Function: Catalyzes the oxidation of malonate semialdehyde (MSA) and methylmalonate semialdehyde (MMSA) into acetyl-CoA and propanoyl-CoA, respectively. Is involved in a myo-inositol catabolic pathway. Bicarbonate, and not CO2, is the end-product of the enzymatic reaction.
  Evidence for the pathway: by sequence model
Step 7 of 7: Malonate-semialdehyde dehydrogenase 2, gene iolA2 (BT9727_2297), UniProt Q6HIK3, EC 1.2.1.27
  3-oxopropanoate + NAD(+) + CoA + H2O => hydrogencarbonate + acetyl-CoA + NADH + H(+) [RHEA:76615]
  2-methyl-3-oxopropanoate + NAD(+) + CoA + H2O => propanoyl-CoA + hydrogencarbonate + NADH + H(+) [RHEA:20804]
  Function: Catalyzes the oxidation of malonate semialdehyde (MSA) and methylmalonate semialdehyde (MMSA) into acetyl-CoA and propanoyl-CoA, respectively. Is involved in a myo-inositol catabolic pathway. Bicarbonate, and not CO2, is the end-product of the enzymatic reaction.
  Evidence for the pathway: by sequence model
